N(7)-methylguanine-tRNA biosynthesis in Saccharophagus degradans (strain 2-40 / ATCC 43961 / DSM 17024)

Class: tRNA modification

Member: tRNA (guanine-N(7)-)-methyltransferase, gene trmB (Sde_3592), UniProt Q21EN2, EC 2.1.1.33
  guanosine(46) in tRNA + S-adenosyl-L-methionine = N(7)-methylguanosine(46) in tRNA + S-adenosyl-L-homocysteine [RHEA:42708]
  Evidence for the pathway: by sequence model
